Complex: Cyclin C-CDK3 complex
Organism: Mus musculus
Complex Portal accession: CPX-331

Cyclin-dependent protein kinase complex. Phosphorylates Rb at Ser-800 and Ser-804, resulting in activation of E2F transcription factors which causes induction of transcription and transition from G0 to G1 of the cell cycle. However, most laboratory mouse strains are naturally deficient in Cdk3 suggesting this activity is redundant to that of Cdk1 and Cdk2. Cyclin-C-Cdk3 also phosphorylates the intracellular domain of Notch1 leading to its SCF-Fbw7-dependent ubiquitination and proteasome-driven degradation, thus potentially playing a role in self-renewal and differentiation of multiple cell types.

Properties: CDKs have a two-lobed structure. The amino-terminal lobe contains beta-sheets, the carboxy-terminal lobe is rich in alpha-helices, and the active site is sandwiched in-between. In the cyclin-free, monomeric form the CDK catalytic cleft is closed by a region known as the T-loop, preventing enzymatic activity. Cyclin binding leads to a conformational change, enabling activation of catalytic activity.

Gene Ontology: G0 to G1 transition (GO:0045023); cyclin-dependent protein serine/threonine kinase activity (GO:0004693); cyclin-dependent protein kinase holoenzyme complex (GO:0000307); negative regulation of Notch signaling pathway (GO:0045746)

Components:
- Ccnc (Cyclin-C, UniProt Q62447)
- Cdk3 (Cyclin-dependent kinase 3, UniProt Q80YP0)

EC: 2.7.11.22
Evidence: biological system reconstruction evidence based on orthology evidence used in manual assertion (ECO:0005544)
References: PMID 25180339